A lipid-related gene of Rattus norvegicus (LIPID MAPS Proteome Database).

EC Number: 1.3.99.-;
Catalytic Activity: Acyl-CoA + acceptor = 2,3-dehydroacyl-CoA + reduced acceptor.
Cofactor: Name=FAD; Xref=ChEBI:CHEBI:57692; Evidence= ;
Function: Acyl-CoA dehydrogenase, that exhibits maximal activity towards saturated C22-CoA
Similarity: Belongs to the acyl-CoA dehydrogenase family
Subcellular Location: Peroxisome . Mitochondrion .
Subunit: Homodimer
GO function: flavin adenine dinucleotide binding (IEA); medium-chain-acyl-CoA dehydrogenase activity (IEA); transferase activity, transferring phosphorus-containing groups (IEA); very-long-chain-acyl-CoA dehydrogenase activity (IEA)
GO process: fatty acid beta-oxidation using acyl-CoA dehydrogenase (IEA)
GO component: mitochondrial membrane (IEA); nucleus (IEA); peroxisome (IDA)
Domains: Acyl-CoA dehydrogenase/oxidase C-terminal; Acyl-CoA dehydrogenase/oxidase, N-terminal; Acyl-CoA dehydrogenase/oxidase, N-terminal and middle domain; Acyl-CoA oxidase/dehydrogenase, central domain; Aminoglycoside phosphotransferase; Protein kinase-like domain

Name of this entry: Acad11, acyl-CoA dehydrogenase family, member 11 (Rattus norvegicus).